iCstr1115FB23 (BioModels MODEL2304270002): Inositol phosphate metabolism
Organism: Corynebacterium striatum
2 reactions and 4 genes.

reaction | equation | compartment | EC | gene rule | PMID
MI1PP: Myo-inositol 1-phosphatase | H2O + 1D-myo-Inositol 1-phosphate -> Myo-Inositol + Phosphate | default | 3.1.3.25 | I6I72_RS11895 [I6I72_11895] or I6I72_RS12885 [I6I72_12885] or I6I72_RS02925 [I6I72_02925] | -
TPI: Triose-phosphate isomerase | Dihydroxyacetone phosphate <-> Glyceraldehyde 3-phosphate | default | 5.3.1.1 | tpiA [I6I72_00715] | -